Organism: Homo sapiens
Source: GPCRdb, family

Members (41):
ACKR1, ACKR2, ACKR3, ACKR4, CCR1, CCR10, CCR2, CCR3, CCR4, CCR5, CCR6, CCR7, CCR8, CCR9, CCRL2, CMKLR1, CMKLR2, CX3CR1, CXCR1, CXCR2, CXCR3, CXCR4, CXCR5, CXCR6, FSHR, FZD1, FZD10, FZD2, FZD3, FZD4, FZD5, FZD6, FZD7, FZD8, FZD9, LHCGR, PROKR1, PROKR2, SMO, TSHR, XCR1

Category: Protein receptors